CadR-PbrR regulon
Desulfovibrio piger ATCC 29098, RegPrecise 3

Biological process: Lead resistance; Cadmium resistance
Effector: Lead ion, (Pb2+); Cadmium, ion (Cd2+)
Regulator family: MerR
Regulator locus tag: DESPIG_01845
Regulog: CadR-PbrR - Desulfovibrionales
Regulator type: Transcription factor
Regulation mode: activator
Size: 1 genes in 1 operons
Method: comparative genomics reconstruction; positions are relative to the first gene's start codon

Regulated operons:
- cadA. Site: ACCCTATAGCGACTATAGGCC at -373 (score 5.4). Genes: cadA (DESPIG_01843): Lead, cadmium, zinc and mercury transporting ATPase (EC 3.6.3.3).
